Reaction: S-adenosyl-L-methionine:sialate-8-O-methyltransferase
KEGG reaction R13501

Equation
S-Adenosyl-L-methionine + N-Acetylneuraminate <=> S-Adenosyl-L-homocysteine + N-Acetyl-8-O-methyl-neuraminate

Compounds
* S-Adenosyl-L-methionine (C00019, C15H22N6O5S)
* S-Adenosyl-L-homocysteine (C00021, C14H20N6O5S)
* N-Acetylneuraminate (C00270, C11H19NO9)
* N-Acetyl-8-O-methyl-neuraminate (C23040, C12H21NO9)

Enzymes
* sialate 8-O-methyltransferase (EC 2.1.1.402)
